Automatic matches of the figure's words to Homo sapiens gene names (unchecked): TP53, CHEK1, ATR

Caption: Model explaining the role of H2AX phosphorylation in the AAV-induced DNA damage response.
Paper: H2AX Is Required for Cell Cycle Arrest via the p53/p21 Pathway . Michalis Fragkos, et al. Mol Cell Biol. 2009 May;29(10):2828-2840. PMC2682023, F9
Pathway figure: Model explaining the role of H2AX phosphorylation in the AAV-induced DNA damage response
